ALDH1A3 (Homo sapiens): relations recorded in Comparative Toxicogenomics Database
Pathway Commons computed the links between genes from records about chemicals. Many just mean that two genes share a chemical or a treatment in the cited papers.

ALDH1A3 catalyses a step that precedes the step catalysed by CYP1A1 [PMID 10874126, 16207763, 16836633, 17473173, 17526768, 18831967 and 1 more]; CYP26A1 [PMID 12091498, 16207763, 16836633, 17460545, 17473173, 17526768 and 3 more]; CYP2C8 [PMID 10874126, 16207763, 16836633, 17473173, 17526768, 18831967 and 1 more]; CYP2C9 [PMID 10874126, 16207763, 16836633, 17473173, 17526768, 18831967 and 1 more]; CYP3A4 [PMID 10874126, 16207763, 16836633, 17473173, 17526768, 18831967 and 1 more].
ALDH1A3 changes the state of AKR1C3 [PMID 16207763, 16836633, 17473173, 17526768, 18831967, 21138835 and 1 more]; ALB [PMID 16207763, 16569428, 16608438, 16836633, 17184834, 17217919 and 4 more]; AMBP [PMID 16207763, 16461020, 16836633, 17473173, 17526768, 18831967 and 1 more]; ANGPT2 [PMID 16207763, 16836633, 17170094, 17473173, 17526768, 18831967 and 1 more]; APOA2 [PMID 8668150, 16207763, 16836633, 17473173, 17526768, 18831967 and 1 more]; APOD [PMID 16207763, 16836633, 17473173, 17526768, 18831967, 21138835 and 1 more]; APP [PMID 16207763, 16836633, 17199430, 17473173, 17526768, 18831967 and 2 more]; AREG [PMID 16207763, 16836633, 17473173, 17526768, 17763283, 18831967 and 1 more]; ATG12 [PMID 16207763, 16836633, 17473173, 17526768, 18831967, 21138835 and 1 more]; ATG5 [PMID 16207763, 16836633, 17473173, 17526768, 18831967, 21138835 and 1 more]; BAX [PMID 16207763, 16242776, 16836633, 17473173, 17526768, 18831967 and 1 more]; BID [PMID 16207763, 16836633, 17473173, 17526768, 18098270, 18831967 and 1 more]; BTG2 [PMID 16207763, 16782888, 16836633, 17473173, 17526768, 18831967 and 1 more]; CAMK2G [PMID 16207763, 16836633, 17431504, 17473173, 17526768, 18831967 and 1 more]; CASP3 [PMID 15703382, 16135400, 16207763, 16242776, 16291826, 16568081 and 13 more]; CASP7 [PMID 16166294, 16207763, 16836633, 17473173, 17526768, 18831967 and 1 more]; CASP8 [PMID 16135400, 16207763, 16242776, 16836633, 17473173, 17526768 and 3 more]; CASP9 [PMID 16166294, 16207763, 16826196, 16836633, 17387344, 17473173 and 4 more]; CCNA2 [PMID 12012012, 16207763, 16836633, 17473173, 17526768, 18831967 and 1 more]; CCNE1 [PMID 16207763, 16765349, 16766008, 16836633, 17473173, 17526768 and 2 more]; CCNH [PMID 16207763, 16836633, 16935935, 17473173, 17526768, 18831967 and 1 more]; CD1D [PMID 16207763, 16836633, 17392484, 17473173, 17526768, 18831967 and 1 more]; CDK2 [PMID 12012012, 16207763, 16765349, 16766008, 16836633, 17473173 and 3 more]; CEBPA [PMID 16207763, 16226872, 16325577, 16608438, 16836633, 17473173 and 3 more]; CEBPB [PMID 16207763, 16352814, 16836633, 17473173, 17526768, 17656649 and 3 more].
ALDH1A3 changes the state of CEBPE [PMID 16207763, 16836633, 17431504, 17473173, 17526768, 18831967 and 1 more]; CRABP2 [PMID 7704533, 8493914, 11909957, 15866176, 15958702, 16207763 and 11 more]; CREBBP [PMID 16207763, 16417649, 16757381, 16836633, 17307735, 17473173 and 3 more]; CRIPTO [PMID 16207763, 16836633, 16954206, 17473173, 17526768, 18831967 and 1 more]; CRIPTO3 [PMID 16207763, 16836633, 16954206, 17473173, 17526768, 18831967 and 1 more]; CXCL12 [PMID 16207763, 16836633, 17473173, 17526768, 17656649, 18831967 and 1 more]; CXCL16 [PMID 16142401, 16207763, 16836633, 17473173, 17526768, 18831967 and 1 more]; CXCL8 [PMID 16207763, 16836633, 17235257, 17473173, 17526768, 17763283 and 2 more]; CYP26A1 [PMID 16207763, 16836633, 17473173, 17526768, 18831967, 21138835 and 1 more]; CYP26B1 [PMID 16207763, 16836633, 17473173, 17526768, 18831967, 21138835 and 1 more]; CYP26C1 [PMID 16207763, 16836633, 17473173, 17526768, 18831967, 21138835 and 1 more]; CYP7A1 [PMID 16207763, 16836633, 17473173, 17526768, 18831967, 21138835 and 1 more]; DAXX [PMID 16207763, 16836633, 17473173, 17526768, 18831967, 19690170 and 1 more]; DFFA [PMID 16207763, 16836633, 17473173, 17526768, 17701358, 17960384 and 2 more]; DPYSL2 [PMID 16207763, 16836633, 17229153, 17473173, 17526768, 18831967 and 1 more]; DRD2 [PMID 16207763, 16836633, 17473173, 17526768, 18831967, 21138835 and 1 more]; FOLR2 [PMID 16207763, 16740727, 16836633, 17473173, 17526768, 18831967 and 1 more]; FOS [PMID 16207763, 16836633, 17473173, 17526768, 18831967, 21138835 and 1 more]; GDNF [PMID 16207763, 16836633, 16849523, 17473173, 17526768, 18831967 and 1 more]; H3-4 [PMID 15959780, 16207763, 16836633, 17473173, 17526768, 18831967 and 1 more]; H4C1 [PMID 16207763, 16836633, 17079450, 17473173, 17526768, 18831967 and 1 more]; H4C11 [PMID 16207763, 16836633, 17079450, 17473173, 17526768, 18831967 and 1 more]; H4C12 [PMID 16207763, 16836633, 17079450, 17473173, 17526768, 18831967 and 1 more]; H4C13 [PMID 16207763, 16836633, 17079450, 17473173, 17526768, 18831967 and 1 more]; H4C14 [PMID 16207763, 16836633, 17079450, 17473173, 17526768, 18831967 and 1 more].
ALDH1A3 changes the state of H4C15 [PMID 16207763, 16836633, 17079450, 17473173, 17526768, 18831967 and 1 more]; H4C16 [PMID 16207763, 16836633, 17079450, 17473173, 17526768, 18831967 and 1 more]; H4C2 [PMID 16207763, 16836633, 17079450, 17473173, 17526768, 18831967 and 1 more]; H4C3 [PMID 16207763, 16836633, 17079450, 17473173, 17526768, 18831967 and 1 more]; H4C4 [PMID 16207763, 16836633, 17079450, 17473173, 17526768, 18831967 and 1 more]; H4C5 [PMID 16207763, 16836633, 17079450, 17473173, 17526768, 18831967 and 1 more]; H4C6 [PMID 16207763, 16836633, 17079450, 17473173, 17526768, 18831967 and 1 more]; H4C8 [PMID 16207763, 16836633, 17079450, 17473173, 17526768, 18831967 and 1 more]; H4C9 [PMID 16207763, 16836633, 17079450, 17473173, 17526768, 18831967 and 1 more]; HAS2 [PMID 16207763, 16836633, 17307735, 17473173, 17526768, 18831967 and 1 more]; HGF [PMID 11223164, 16207763, 16836633, 17170094, 17473173, 17526768 and 2 more]; HNF4A [PMID 16207763, 16836633, 17473173, 17526768, 18831967, 21138835 and 1 more]; IFNG [PMID 11970994, 16207763, 16836633, 16872382, 17473173, 17526768 and 2 more]; IGF2 [PMID 16207763, 16680587, 16836633, 17473173, 17526768, 18831967 and 1 more]; IGF2R [PMID 16207763, 16680587, 16836633, 17473173, 17526768, 18831967 and 1 more]; IL10 [PMID 16207763, 16836633, 16872382, 17209053, 17473173, 17526768 and 2 more]; IL12A [PMID 16207763, 16836633, 17118196, 17473173, 17526768, 18831967 and 1 more]; IL12B [PMID 16207763, 16836633, 17118196, 17473173, 17526768, 18831967 and 1 more]; IL1B [PMID 16207763, 16836633, 17473173, 17526768, 18831967, 21138835 and 1 more]; IL2 [PMID 12421932, 16207763, 16836633, 17473173, 17526768, 18831967 and 1 more]; IL4 [PMID 16207763, 16836633, 16872382, 17473173, 17526768, 18831967 and 1 more]; IL6 [PMID 16207763, 16836633, 17473173, 17526768, 17763283, 18831967 and 1 more]; INS [PMID 16207763, 16473924, 16836633, 17473173, 17526768, 18831967 and 1 more]; IRF1 [PMID 16207763, 16530516, 16836633, 17473173, 17526768, 18831967 and 1 more]; ITGAV [PMID 11369141, 11718225, 16207763, 16836633, 17473173, 17526768 and 2 more].
ALDH1A3 changes the state of ITGB1 [PMID 11369141, 11718225, 16207763, 16836633, 17473173, 17526768 and 2 more]; JUN [PMID 16207763, 16836633, 17473173, 17526768, 18831967, 21138835 and 1 more]; LCN1 [PMID 16207763, 16461020, 16836633, 17473173, 17526768, 18831967 and 1 more]; LCN2 [PMID 16207763, 16671099, 16836633, 17473173, 17526768, 18831967 and 1 more]; MAPT [PMID 16207763, 16417947, 16836633, 17473173, 17526768, 18831967 and 2 more]; MED1 [PMID 16207763, 16836633, 17307735, 17473173, 17526768, 18831967 and 1 more]; MIR223 [PMID 16207763, 16325577, 16836633, 17473173, 17526768, 18831967 and 1 more]; MMP2 [PMID 16207763, 16836633, 17473173, 17526768, 18831967, 21138835 and 2 more]; NCOA1 [PMID 15578590, 16207763, 16836633, 17473173, 17526768, 18831967 and 1 more]; NCOA2 [PMID 15578590, 16207763, 16836633, 17473173, 17526768, 18831967 and 1 more]; NCOA3 [PMID 15578590, 16207763, 16456540, 16836633, 17307735, 17473173 and 3 more]; NFIA [PMID 16207763, 16325577, 16836633, 17473173, 17526768, 18831967 and 1 more]; NOS2 [PMID 16207763, 16836633, 17306764, 17473173, 17526768, 18831967 and 1 more]; NPHS1 [PMID 12660332, 16207763, 16836633, 17473173, 17526768, 18831967 and 1 more]; NPM1 [PMID 16207763, 16836633, 17318229, 17473173, 17526768, 18831967 and 1 more]; NR1I3 [PMID 16207763, 16836633, 17473173, 17526768, 18831967, 21138835 and 1 more]; NR4A1 [PMID 14592536, 16207763, 16836633, 17473173, 17526768, 18831967 and 1 more]; NR6A1 [PMID 16207763, 16836633, 16954206, 17473173, 17526768, 18831967 and 1 more]; OBP2A [PMID 16207763, 16461020, 16836633, 17473173, 17526768, 18831967 and 1 more]; PARP1 [PMID 14519626, 16168621, 16207763, 16826196, 16836633, 17387344 and 6 more]; PAX3 [PMID 16207763, 16836633, 17229153, 17473173, 17526768, 18831967 and 1 more]; PCNA [PMID 16055921, 16207763, 16836633, 17473173, 17526768, 18831967 and 1 more]; PDK4 [PMID 16207763, 16757381, 16836633, 17473173, 17526768, 18831967 and 1 more]; PML [PMID 12130515, 16207763, 16836633, 16935935, 17473173, 17526768 and 3 more]; POU2F1 [PMID 16207763, 16352814, 16836633, 17473173, 17526768, 18831967 and 1 more].
ALDH1A3 changes the state of PPARG [PMID 14506281, 16207763, 16836633, 17473173, 17526768, 18831967 and 1 more]; PPP2CA [PMID 16206244, 16207763, 16836633, 17473173, 17526768, 18831967 and 1 more]; PRAME [PMID 16179254, 16207763, 16836633, 17473173, 17526768, 18831967 and 1 more]; PRMT1 [PMID 16207763, 16782888, 16836633, 17473173, 17526768, 18831967 and 1 more]; PTGDS [PMID 16207763, 16461020, 16836633, 17473173, 17526768, 18831967 and 2 more]; PTK2 [PMID 11369141, 12431242, 14519626, 15688020, 16168621, 16196285 and 25 more]; RARA [PMID 1318502, 12130515, 14592536, 15171703, 15578590, 16055921 and 19 more]; RARB [PMID 15958702, 15959780, 16207763, 16740727, 16836633, 17079450 and 6 more]; RARG [PMID 1318502, 9144408, 12504905, 15615532, 16207763, 16417947 and 13 more]; RB1 [PMID 16207763, 16226872, 16836633, 17473173, 17526768, 18831967 and 1 more]; RBL2 [PMID 16206244, 16207763, 16836633, 17473173, 17526768, 18831967 and 1 more]; RBP1 [PMID 16207763, 16836633, 17079450, 17473173, 17526768, 18831967 and 1 more]; RBP4 [PMID 16207763, 16461020, 16836633, 17473173, 17526768, 18831967 and 1 more]; RORB [PMID 16207763, 16836633, 17473173, 17526768, 18831967, 21138835 and 1 more]; RXRA [PMID 14592536, 15171703, 16207763, 16757381, 16836633, 16946489 and 11 more]; RXRB [PMID 15958702, 16207763, 16836633, 17473173, 17526768, 18831967 and 2 more]; RXRG [PMID 16207763, 16836633, 17473173, 17526768, 18831967, 21138835 and 1 more]; SAT1 [PMID 14506281, 16207763, 16836633, 17473173, 17526768, 18831967 and 1 more]; SCN2A [PMID 16207763, 16836633, 17473173, 17526768, 18831967, 21138835 and 1 more]; SIN3A [PMID 16207763, 16782888, 16836633, 17473173, 17526768, 18831967 and 1 more]; SLCO1A2 [PMID 16207763, 16836633, 17473173, 17526768, 18831967, 21138835 and 1 more]; SNAP25 [PMID 16207763, 16836633, 17473173, 17526768, 18831967, 21138835 and 1 more]; SP1 [PMID 16207763, 16740727, 16757381, 16836633, 17307735, 17473173 and 3 more]; SPI1 [PMID 16207763, 16352814, 16836633, 17473173, 17526768, 18831967 and 1 more]; SPTAN1 [PMID 16207763, 16826196, 16836633, 17473173, 17526768, 18831967 and 1 more].
ALDH1A3 changes the state of TFAP2A [PMID 16207763, 16836633, 17229153, 17318229, 17473173, 17526768 and 2 more]; TGFA [PMID 16207763, 16473924, 16836633, 17473173, 17526768, 18831967 and 1 more]; TGFB1 [PMID 16207763, 16836633, 17098229, 17473173, 17526768, 18831967 and 1 more]; TGFB2 [PMID 15970678, 16207763, 16473924, 16836633, 17473173, 17526768 and 2 more]; THRB [PMID 16207763, 16836633, 17473173, 17526768, 18831967, 21138835 and 1 more]; TP53 [PMID 15674351, 16207763, 16836633, 17473173, 17526768, 18831967 and 1 more]; TUBB3 [PMID 16207763, 16836633, 17473173, 17526768, 18831967, 21138835 and 1 more]; VDR [PMID 16207763, 16836633, 17473173, 17526768, 18831967, 21138835 and 1 more]; VEGFA [PMID 16096774, 16116481, 16207763, 16836633, 17170094, 17473173 and 4 more]; XAF1 [PMID 16207763, 16530516, 16836633, 17473173, 17526768, 18831967 and 1 more]; ZMYND8 [PMID 16207763, 16836633, 17473173, 17526768, 18831967, 21138835 and 1 more].
ALDH1A3 controls consumption of all-trans-retinal [PMID 8493914, 17473173, 17526768, 18805086, 23220587].
ALDH1A3 controls production of all-trans-retinoic acid [PMID 8493914, 16207763, 16836633, 17473173, 17526768, 18805086 and 3 more].
ALDH1A3 has its expression controlled by AR [PMID 17526768]; INS [PMID 28628672]; NOG [PMID 27188386]; PARG [PMID 25628927].
ALDH1A3 has its state changed by ABCC1 [PMID 12018890, 23052202, 26598702]; AQP9 [PMID 15336539, 16968895, 19100828, 23563754, 25953102, 26598702]; CSF3 [PMID 22940758, 26598702]; SLC2A1 [PMID 17064664, 26598702].
ALDH1A3 is affected by 17beta-estradiol [PMID 19619570, 20660070, 28591870, 28711546, 31614463]; 17beta-hydroxy-17-methylestra-4,9,11-trien-3-one [PMID 17526768]; 17beta-hydroxy-5alpha-androstan-3-one [PMID 17526768, 29581250]; 2,2',5,5'-tetrachlorobiphenyl [PMID 36804509]; 2,3,7,8-tetrachlorodibenzodioxine [PMID 12377990, 14761676, 15345368, 17968679, 19619570, 19684285 and 2 more]; 2-palmitoylglycerol [PMID 37199045]; 3,3',4,4',5-pentachlorobiphenyl [PMID 29947894, 32119087]; 3,3',5-triiodo-L-thyronine [PMID 14761676]; 3-isobutyl-1-methyl-7H-xanthine [PMID 28628672]; 4,4'-sulfonyldiphenol [PMID 28591870, 34186270, 34850234]; 5-aza-2'-deoxycytidine [PMID 16367923, 17194187, 21856257, 23300844]; 5-fluorouracil [PMID 15352031]; Aflatoxin B2 alpha [PMID 30157460]; Arsenic [PMID 32525701]; Arsenic Trioxide [PMID 25419056, 26598702, 26705709]; Bisphenol B [PMID 28591870, 34186270]; CGP 52608 [PMID 28238834]; Delta(9)-tetrahydrocannabinol [PMID 29691375]; Glyphosate [PMID 28711546]; Indeno[1,2,3-cd]pyrene [PMID 32251684]; N(alpha)-methyl-L-tryptophan [PMID 31054353]; Omeprazole [PMID 12040753]; Resveratrol [PMID 18586690]; Tanshinone I [PMID 15849732]; Yessotoxin [PMID 30679557].
ALDH1A3 is affected by acrolein [PMID 32699268, 32845096]; adefovir pivoxil [PMID 25596134]; aflatoxin B1 [PMID 27153756, 30157460, 32234424]; aldehyde [PMID 25014914]; all-trans-retinoic acid [PMID 21934132, 23724009]; alpha-pinene [PMID 32699268]; arsenite(3-) [PMID 23974009]; atrazine [PMID 22378314, 36841081]; benzo[a]pyrene [PMID 21714911, 22178795, 23735875, 25628927, 27901495, 30439556 and 3 more]; benzo[e]pyrene [PMID 30157460]; bicalutamide [PMID 17526768]; bis(2-chloroethyl) sulfide [PMID 25102026]; bisphenol A [PMID 21269433, 22576693, 25181051, 26063408, 28591870, 28628672 and 4 more]; bisphenol F [PMID 28591870, 28628672]; butan-1-ol [PMID 29432896]; butanal [PMID 26079696]; butane-2,3-dione [PMID 30710127]; cadmium dichloride [PMID 25596134]; calcitriol [PMID 21592394]; chloroacetaldehyde [PMID 25596134]; chloropicrin [PMID 26352163]; cidofovir anhydrous [PMID 25596134]; cisplatin [PMID 23300844, 25596134, 27392435]; clodronic acid [PMID 25596134]; cobalt dichloride [PMID 19320972].
ALDH1A3 is affected by crotonaldehyde [PMID 20471460]; cycloheximide [PMID 19684285]; dexamethasone [PMID 25047013, 28628672, 34464682]; dimethylarsinous acid [PMID 20886546]; dioxygen [PMID 25596134]; dorsomorphin [PMID 27188386]; entinostat [PMID 26272509, 27188386]; enzalutamide [PMID 29581250]; ethyl methanesulfonate [PMID 23649840]; fonofos [PMID 22847954]; formaldehyde [PMID 23649840]; gemcitabine [PMID 17039268]; genistein [PMID 15378649]; glycidyl methacrylate [PMID 36641056]; hypochlorous acid [PMID 18156441]; ifosfamide [PMID 25596134]; indometacin [PMID 28628672]; isoflavones [PMID 16365062]; lithium chloride [PMID 15711924]; mercury dibromide [PMID 26272509, 27188386]; methapyrilene [PMID 30157460]; methyl methanesulfonate [PMID 23649840]; ozone [PMID 32699268, 32845096]; panobinostat [PMID 26272509, 27188386]; parathion [PMID 22847954].
ALDH1A3 is affected by pentanal [PMID 26079696]; pentane-2,3-dione [PMID 30710127]; phenylmercury acetate [PMID 26272509, 27188386]; picene [PMID 32251684]; piroxicam [PMID 21858171]; potassium chromate [PMID 22714537]; progesterone [PMID 20660070]; propanal [PMID 26079696]; silicon dioxide [PMID 25895662]; sodium arsenate [PMID 12727804]; sodium arsenite [PMID 12727804, 29301061]; sulforaphane [PMID 31838189]; tebuconazole [PMID 30458266]; terbufos [PMID 22847954]; tert-butyl hydroperoxide [PMID 15336504]; testosterone [PMID 21592394]; testosterone enanthate [PMID 17440010]; thapsigargin [PMID 22378314]; torkinib [PMID 30679557]; trichostatin A [PMID 24935251, 26272509, 27188386]; valproic acid [PMID 24383497, 24935251, 25979313]; volatile organic compound [PMID 32699268]; vorinostat [PMID 26272509, 27188386]; zoledronic acid [PMID 24714768, 25596134].
ALDH1A3 is in a complex with RORA.